Simplified genetic modules controlling production of the florigens in leaves
The Importance of Being on Time: Regulatory Networks Controlling Photoperiodic Flowering in Cereals. Vittoria Brambilla, et al. Front Plant Sci. 2017;8:665. PMC5405123, F1

Simplified genetic modules controlling production of the florigens in leaves. (Arabidopsis) The photoperiodic flowering pathway can be simplified into a linear cascade comprising the GI and FKF1 protein complex, targeting CDFs transcriptional repressors for proteasome-mediated degradation. Released CO transcription leads to CO protein accumulation during the evenings of LD and induction of FT expression. Among the CDFs, CDF1 at least can associate directly with FT to repress its expression. (Rice) OsFKF1 and OsGI promote flowering via transcriptional regulation of distinct target genes. However, their protein products can also interact. The Ehd1 and Hd1 proteins promote flowering by activating Hd3a and RFT1 expression under SD. However, under LD, Hd1 switches its function to repress Hd3a transcription. Hd3a transcription is sensitive to induction mediated by Ehd1 under both LD and SD, to the extent that ehd1 rft1 double mutants cannot flower. Conversely, transcription of RFT1 can be activated also under LD, by an unknown mechanism that eventually allows flowering also under unfavorable conditions. (Sorghum) The SbPhyB protein (Ma3) represses flowering by promoting expression of SbGhd7 (Ma6) and SbPRR37 under LD. The coincidence between SbPRR37 and Ma1 is under debate. However, sorghum lines bearing ma3 recessive mutations can flower early also under SD. The SbCO protein is a constitutive activator of flowering, differently from rice Hd1. SbPRR37 can promote SbCO transcription at dawn. (Maize) A higher degree of polygenic control of flowering has been observed in maize compared to other species. However, homologs of flowering genes have been cloned and some mutants characterized. In this diagram, we speculate about the existence of an Ehd1-like function, possibly creating a topology similar to that of other SD species. Major discrete regulators are encoded by ID1 and ZmCCT. (Temperate cereals) Exposure to cold is necessary to reduce VRN2 levels in leaves. Vernalized plants can respond to LDs that promote expression of VRN3/FT via CO homologs and, most importantly, through PPD1, encoding a CCT-domain protein similar to PRR37. Arrows indicate transcriptional activation; flat-end arrows indicate transcriptional repression. Dashed lines indicate that the protein products can interact. Question marks are speculative, and indicate the possible existence of unknown factors with specific functions on gene expression. LD, long day; SD, short day.

Possible Homo sapiens genes, matched automatically to the figure's text: GNAO1, GNAT2, GNAI3, GNAT1, GNAT3, GNAI2, EHD1, GNAZ, PNMA1, GNAI1, RFT1, PNMA3, HDAC1, ID1
